Transcription factor: Nr1h4 (nuclear receptor subfamily 1, group H, member 4)
Species: Mus musculus
Database: TRRUST v2
Content: regulatory links found by sentence-based text mining and checked by hand

Activated targets (8):
- Abcc2 (ATP-binding cassette, sub-family C member 2): PMID 21330447
- Ins2 (insulin II): PMID 20060466
- Fabp6 (fatty acid binding protein 6): PMID 10514450
- Slc10a1 (solute carrier family 10 (sodium/bile acid cotransporter family), member 1): PMID 21330447
- Nr0b2 (nuclear receptor subfamily 0, group B, member 2): PMID 23546875
- Krt13 (keratin 13): PMID 21619550
- Abcb11 (ATP-binding cassette, sub-family B member 11): PMID 23546875
- Scarb1 (scavenger receptor class B, member 1): PMID 20956002

Repressed targets (1):
- Abcc4 (ATP-binding cassette, sub-family C member 4): PMID 22291955

Targets, direction not stated (2):
- Hhex (hematopoietically expressed homeobox): PMID 19072826
- Klf11 (Kruppel-like transcription factor 11): PMID 20060466
